Reaction: NAD+ + H2O + L-alpha-Aminobutyrate <-> NADH + H+ + NH3 + 2-Oxobutyrate (SABIO-RK)

Streptomyces fradiae: valine dehydrogenase (NADP+) (EC 1.4.1.8), vdh (P40176). Source: Valine dehydrogenase from Streptomyces fradiae: purification and properties (PMID 3269392).
  L-alpha-Aminobutyrate + NAD+ + H2O => H+ + NH3 + NADH + 2-Oxobutyrate; tissue mycelium; rate law Michaelis-Menten; pH 10.6, 30 °C; Km(L-alpha-Aminobutyrate) 0.00307 ± 7e-05 M, concentration(L-alpha-Aminobutyrate) 0.0002 to 0.02 M, concentration(NAD+) 0.0015 M
  NADH + H+ + NH3 + 2-Oxobutyrate => NAD+ + L-alpha-Aminobutyrate + H2O; tissue mycelium; rate law Michaelis-Menten; pH 8.8, 30 °C; concentration(2-Oxobutyrate) 0.0001 to 0.02 M, concentration(NH3) 0.1 M, concentration(NADH) 0.0001 M, Km(2-Oxobutyrate) 0.001 ± 3e-05 M